Organism: Heliobacterium modesticaldum (strain ATCC 51547 / Ice1)

Member: Glycogen synthase, gene glgA (Helmi_01100), UniProt B0TD37, EC 2.4.1.21
  [(1->4)-alpha-D-glucosyl](n) + ADP-alpha-D-glucose = [(1->4)-alpha-D-glucosyl](n+1) + ADP + H(+) [RHEA:18189]
  Function: Synthesizes alpha-1,4-glucan chains using ADP-glucose.
  Evidence for the pathway: by sequence model

Pathway: glycogen biosynthesis (glycan biosynthesis) in Heliobacterium modesticaldum (strain ATCC 51547 / Ice1).
